Organism: Salmonella arizonae (strain ATCC BAA-731 / CDC346-86 / RSK2980)

Sub-pathway: isopentenyl diphosphate from 1-deoxy-D-xylulose 5-phosphate
Step 2 of 6: 2-C-methyl-D-erythritol 4-phosphate cytidylyltransferase, gene ispD (SARI_00026), UniProt A9MF28, EC 2.7.7.60
  2-C-methyl-D-erythritol 4-phosphate + CTP + H(+) = 4-CDP-2-C-methyl-D-erythritol + diphosphate [RHEA:13429]
  Evidence for the pathway: by sequence model
Step 3 of 6: 4-diphosphocytidyl-2-C-methyl-D-erythritol kinase, gene ispE (SARI_01174), UniProt A9MP98, EC 2.7.1.148
  4-CDP-2-C-methyl-D-erythritol + ATP = 4-CDP-2-C-methyl-D-erythritol 2-phosphate + ADP + H(+) [RHEA:18437]
  Function: Catalyzes the phosphorylation of the position 2 hydroxy group of 4-diphosphocytidyl-2C-methyl-D-erythritol.
  Evidence for the pathway: by sequence model
Step 4 of 6: 2-C-methyl-D-erythritol 2,4-cyclodiphosphate synthase, gene ispF (SARI_00027), UniProt A9MF29, EC 4.6.1.12
  4-CDP-2-C-methyl-D-erythritol 2-phosphate = 2-C-methyl-D-erythritol 2,4-cyclic diphosphate + CMP [RHEA:23864]
  Cofactors: a divalent metal cation
  Evidence for the pathway: by sequence model
Step 5 of 6: 4-hydroxy-3-methylbut-2-en-1-yl diphosphate synthase (flavodoxin), gene ispG (SARI_00355), UniProt A9MHL5, EC 1.17.7.3
  (2E)-4-hydroxy-3-methylbut-2-enyl diphosphate + oxidized [flavodoxin] + H2O + 2 H(+) = 2-C-methyl-D-erythritol 2,4-cyclic diphosphate + reduced [flavodoxin] [RHEA:43604]
  Cofactors: [4Fe-4S] cluster
  Function: Converts 2C-methyl-D-erythritol 2,4-cyclodiphosphate (ME-2,4cPP) into 1-hydroxy-2-methyl-2-(E)-butenyl 4-diphosphate.
  Evidence for the pathway: by sequence model
Step 6 of 6: 4-hydroxy-3-methylbut-2-enyl diphosphate reductase, gene ispH (SARI_02945), UniProt A9MR43, EC 1.17.7.4
  isopentenyl diphosphate + 2 oxidized [2Fe-2S]-[ferredoxin] + H2O = (2E)-4-hydroxy-3-methylbut-2-enyl diphosphate + 2 reduced [2Fe-2S]-[ferredoxin] + 2 H(+) [RHEA:24488]
  dimethylallyl diphosphate + 2 oxidized [2Fe-2S]-[ferredoxin] + H2O = (2E)-4-hydroxy-3-methylbut-2-enyl diphosphate + 2 reduced [2Fe-2S]-[ferredoxin] + 2 H(+) [RHEA:24825]
  Cofactors: [4Fe-4S] cluster
  Function: Catalyzes the conversion of 1-hydroxy-2-methyl-2-(E)-butenyl 4-diphosphate (HMBPP) into a mixture of isopentenyl diphosphate (IPP) and dimethylallyl diphosphate (DMAPP). Acts in the terminal step of the DOXP/MEP pathway for isoprenoid precursor biosynthesis.
  Evidence for the pathway: by sequence model

Pathway: isopentenyl diphosphate biosynthesis via DXP pathway (isoprenoid biosynthesis) in Salmonella arizonae (strain ATCC BAA-731 / CDC346-86 / RSK2980).
